Ank3: innate immunity interactions
Curated in InnateDB. Organism: Mus musculus.

- Ank3 physically interacts with Pik3r1 (physical interaction). coimmunoprecipitation, fibroblast, PMID 16377635
- PIK3R1 physically interacts with Ank3 (physical interaction). gst pull down, PMID 16377635; solid phase assay, PMID 16377635